Deregulation of renin-angiotensin system by SARS-CoV infection
Mus musculus pathway, WikiPathways WP4965
Classified as: native cell; viral infectious disease; G protein mediated signaling pathway

The spike protein of SARS-CoV down regulates ACE2, leading to deregulation of the renin-angiotensin system. This deregulation can be the cause of lung injury that is linked to SARS-CoV infection. This work was done in a mouse model.

How the pathway is wired (the order is not curated; it follows the arrows of the diagram):
1. Angiotensinogen is converted to Angiotensin I
2. Angiotensin I is converted to Angiotensin-(1-9) (catalysed by Ace2)
3. Angiotensin I is converted to Angiotensin II (catalysed by Ace)
4. Angiotensin II is converted to Angiotensin-(1-7) (catalysed by Ace2; PMID 16007097)
5. Angiotensin II stimulates Agtr1a (PMID 16007097)
6. Angiotensin II stimulates Agtr2
7. Agtr1a leads to [Lung injury] (dashed line; Overactivation of AT1R; PMID 16007097)
8. Agtr2 inhibits [Lung injury] (dashed line)
9. vesicle inhibits Ace2 (PMID 16007097)

Members (4): Agtr1a, Ace2, Ace, Agtr2

Compounds: Angiotensin II (HMDB0001035), Angiotensin I (HMDB0061196), Angiotensin-(1-7) (CHEBI:55438), Angiotensinogen (CHEBI:2720), Angiotensin-(1-9) (CHEBI:80128)

Linked pathways: Lung injury
Diagram labels: 2. AngII accumulates as Ace2 no longer negatively regulates AngII production; Spike protein; 1. ACE2 expression is downregulated by SARS-CoV Spike protein binding; 3. An increase in AT1R activity can lead to increased vascular permeability and lung injury
References:
- Kuba K et al. . PMID 16007097